ModelSEED biochemistry: compounds

a peptidoglycan with N-acetylmuramoyl-pentadepsipeptide at the non-reducing end (L. plantarum) (cpd44831): formula C32H49N6O18R, charge -2; SMILES *O[C@@H]1O[C@H](CO)[C@@H](O)[C@H](O[C@H](C)C(=O)N[C@@H](C)C(=O)N[C@H](CCC(=O)N[C@@H](CCC[C@@H]([NH3+])C(=O)[O-])C(=O)N[C@H](C)C(=O)O[C@H](C)C(=O)[O-])C(=O)[O-])[C@H]1NC(C)=O; MetaCyc A-PEPTIDOGLYCAN-WITH-N-ACETYLMURAMOYL-PENTADEPSIPEPTIDE; reaction: H2O + a peptidoglycan (L. plantarum) <=> a peptidoglycan with N-acetylmuramoyl-pentadepsipeptide at the non-reducing end (L. plantarum) + a peptidoglycan with N-acetyl-beta-D-glucosamine at the reducing end (L. plantarum) (rxn60331)
a peptidoglycan with N-acetyl-beta-D-glucosamine at the reducing end (L. plantarum) (cpd44832): formula C48H75N8O28R, charge -2; SMILES *O[C@H]1[C@H](O)[C@@H](NC(C)=O)[C@H](O[C@H]2[C@H](O[C@H](C)C(=O)N[C@@H](C)C(=O)N[C@H](CCC(=O)N[C@@H](CCC[C@@H]([NH3+])C(=O)[O-])C(=O)N[C@H](C)C(=O)O[C@H](C)C(=O)[O-])C(=O)[O-])[C@@H](NC(C)=O)[C@H](O[C@H]3[C@H](O)[C@@H](NC(C)=O)[C@H](O)O[C@@H]3CO)O[C@@H]2CO)O[C@@H]1CO; MetaCyc A-PEPTIDOGLYCAN-WITH-N-ACETYL-BETA-D-GLUC-REDUCING; reaction: H2O + a peptidoglycan (L. plantarum) <=> a peptidoglycan with N-acetylmuramoyl-pentadepsipeptide at the non-reducing end (L. plantarum) + a peptidoglycan with N-acetyl-beta-D-glucosamine at the reducing end (L. plantarum) (rxn60331)
a ribonucleoside within tRNA (cpd44834): MetaCyc Ribonucleosides-in-tRNA
a ribonucleoside within mRNA (cpd44835): MetaCyc Ribonucleosides-in-mRNA
a ribonucleoside within rRNA (cpd44836): MetaCyc Ribonucleosides-in-rRNA
a deoxyribonucleoside within DNA (cpd44837): MetaCyc Deoxyribonucleosides-in-DNA
a ribonucleoside within RNA (cpd44838): MetaCyc Ribonucleosides-in-RNA
a methyl-dCpdG DNA (cpd44839): MetaCyc METHYL-dCpdG-DNAs
a modified nucleoside (cpd44840): MetaCyc Modified-Nucleosides
a nucleoside within nucleic acids (cpd44841): MetaCyc Nucleosides-in-Nucleic-Acids
a dinucleoside polyphosphate (cpd44842): synonyms a dinucleoside oligophosphate; MetaCyc Dinucleoside-polyphosphates
a dCpdG DNA (cpd44843): MetaCyc dCpdG-DNAs
an epoxyqueuosine nucleotide (cpd44844): MetaCyc Epoxyqueuosine-Nucleotides
an adenine nucleotide (cpd44845): MetaCyc Adenine-Nucleotides
a hypoxanthine nucelotide (cpd44846): MetaCyc Hypoxanthine-Nucleotides
an adenosine nucleotide (cpd44847): MetaCyc Adenosine-Nucleotides
a queuine nucleotide (cpd44848): MetaCyc Queuine-Nucleotides
a nicotinamide mononucleotide (cpd44849): MetaCyc Nicotinamide-Mononucleotides
a cytosine nucleotide (cpd44850): MetaCyc Cytosine-Nucleotides
a uridine nucleotide (cpd44851): MetaCyc Uridine-Nucleotides
a 2-O-methylated ribonucleoside 5'-monophosphate (cpd44852): formula C6H10O7PR, charge -2; SMILES *[C@@H]1O[C@H](COP(=O)([O-])[O-])[C@@H](O)[C@H]1OC; MetaCyc 2-O-methyl-Nuc-5P; reaction: H2O + 2-O-Methyl-RNAs <=> a 2-O-methylated ribonucleoside 5'-monophosphate (rxn60438)
a purine ribonucleotide (cpd44853): MetaCyc Purine-ribonucleotides
a nucleoside cyclic phosphate (cpd44854): synonyms nucleoside cyclic phosphate; MetaCyc Cyclic-Ribonucleoside-Monophosphates
a nucleotide within nucleic acids (cpd44855): MetaCyc Nucleotides-in-Nucleic-Acids
a uracil nucleotide (cpd44856): MetaCyc Uracil-Nucleotides
a nucleoside cyclic monophosphate (cpd44857): MetaCyc Cyclic-Nucleoside-Monophosphates
a modified nucleotide (cpd44858): MetaCyc Modified-Nucleotides
a cyclic nucleotide (cpd44859): MetaCyc Cyclic-Nucleotides
Polynucleotides Enzyme Substrates (cpd44860): MetaCyc Polynucleotide-Enzyme-Substrates
a modified nucleoside in nucleic acids (cpd44861): MetaCyc Modified-Nucleosides-in-Nucleic-Acids
a deoxynucleoside derivative (cpd44862): MetaCyc Deoxynucleoside-Derivatives
a soyasapogenol B monoglucuronide (cpd44863): MetaCyc Soyasapogenol-B-Monoglucuronides
a GDP-sugar (cpd44864): formula C10H12N5O11P2R, charge -2; SMILES *OP(=O)([O-])OP(=O)([O-])OC[C@H]1O[C@@H](n2cnc3c(=O)[nH]c(N)nc32)[C@H](O)[C@@H]1O; MetaCyc GDP-SUGARS
a purine-related compound (cpd44865): MetaCyc Purine-Related
a pyrimidine-related compound (cpd44866): MetaCyc Pyrimidine-Related
a negatively-charged polar amino acid (cpd44867): MetaCyc Negatively-charged-polar-amino-acids
a nucleoside analog (cpd44868): MetaCyc Nucleosides-Analogues
a positively-charged polar amino acid (cpd44869): MetaCyc Positively-charged-polar-amino-acids
an uncharged polar amino acid (cpd44870): MetaCyc Uncharged-polar-amino-acids
a very long chain fatty-acyl adenylate ester (cpd44871): formula C33H56N5O8PR, charge -1; SMILES *CCCCCCCCCCCCCCCCCCCCCCC(=O)OP(=O)([O-])OC[C@H]1O[C@@H](n2cnc3c(N)ncnc32)[C@H](O)[C@@H]1O; MetaCyc VERY-LONG-CHAIN-FATTY-ACYL-AMPs
an oxylipin (cpd44874): MetaCyc Oxylipins
a furan-containing fatty acid (cpd44875): MetaCyc Furan-containing-fatty-acids
an epoxy fatty acid (cpd44876): synonyms LCFA; MetaCyc Epoxy-fatty-acids
a branched-chain fatty acid (cpd44877): MetaCyc Branched-chain-fatty-acids
a fatty acid within a glycerolipid (cpd44879): formula C3H4OR2, charge 0; SMILES *CCC(*)=O; MetaCyc Fatty-Acids-Within-Glycerolipids
an unsaturated fatty acid (cpd44880): MetaCyc Unsaturated-Fatty-Acids
an oxo fatty acid (cpd44881): MetaCyc Oxo-Fatty-Acids
a fatty acid derivative (cpd44882): MetaCyc Fatty-acid-derivatives
a glucosaminoglycan (cpd44883): MetaCyc Glucosaminoglycans
an N-acetyl L-amino acid (cpd44884): formula C4H5NO3R, charge -1; SMILES *[C@H](NC(C)=O)C(=O)[O-]; MetaCyc N-Acetyl-Amino-Acids
an N-gamma-acylated L-amino acid (cpd44885): synonyms an N-gamma-acyl-L-amino acid; MetaCyc N-gamma-Acylated-L-Amino-Acids
an septacidin (cpd44891): MetaCyc Septacidins
a D-erythro sphinganine (cpd44892): formula C18H39NO2R, charge 1; SMILES *CCCCCCCCCCCCCCC[C@@H](O)[C@@H]([NH3+])CO; synonyms a dihydrosphingosine; MetaCyc D-erythro-Shinganines
a 3-dehydrosphinganine (cpd44894): formula C18H37NO2R, charge 1; SMILES *CCCCCCCCCCCCCCCC(=O)[C@@H]([NH3+])CO; MetaCyc CPD-22221; reaction: NADP + DIHYDRO-SPHINGOSINE <=> NADPH + H+ + a 3-dehydrosphinganine (rxn58838)
a sphinga-4,8-dienine (cpd44895): formula C18H36NO2, charge 1, mass 298.488; SMILES CCCCCCCCCC=CCC/C=C/[C@@H](O)[C@@H]([NH3+])CO; InChIKey RTQVJTLVVBJRJG-HWJAXULBSA-O; MetaCyc Sphingadienine; reaction: ACYL-COA + a sphinga-4,8-dienine <=> CoA + H+ + a (4E)-4-sphinga-4,8-dienine ceramide (rxn59385)
a glycosylated sphingoid (cpd44896): formula C9H19NO7R, charge 1; SMILES *[C@@H](O)[C@@H]([NH3+])COC1OC(CO)C(O)C(O)C1O; MetaCyc Glycosylated-Sphingoids
a phytosphingenine (cpd44897): formula C18H38NO3, charge 1, mass 316.503; SMILES CCCCCCCCCC=CCCC[C@@H](O)[C@@H](O)[C@@H]([NH3+])CO; InChIKey CQKNELOTFUSOTP-KSZLIROESA-O; synonyms a 4-hydroxy-8-sphingenine; a 4-hydroxy-sphing-8-enine; MetaCyc CPD-17589
an N-demethylansamitocin (cpd44898): formula C28H34ClN2O9R, charge 0; SMILES *C(=O)O[C@H]1CC(=O)Nc2cc(cc(OC)c2Cl)C/C(C)=C/C=C/[C@@H](OC)[C@@]2(O)C[C@H](OC(=O)N2)[C@@H](C)[C@@H]2O[C@@]12C; MetaCyc N-demethylansamitocins
an ansamitocinoside (cpd44899): formula C34H44ClN2O14R, charge 0; SMILES *C(=O)O[C@H]1CC(=O)N([C@H]2O[C@H](CO)[C@@H](O)[C@H](O)[C@H]2O)c2cc(cc(OC)c2Cl)C/C(C)=C/C=C/[C@@H](OC)[C@@]2(O)C[C@H](OC(=O)N2)[C@@H](C)[C@@H]2O[C@@]12C; MetaCyc Ansamitocinosides
3'-ketopalatinose (cpd44900): formula C12H20O11, charge 0, mass 340.283; SMILES O=C1[C@@H](O)[C@@H](OC[C@H]2OC(O)(CO)[C@@H](O)[C@@H]2O)O[C@H](CO)[C@H]1O; InChIKey SODMWHMBALZNSK-WGCULBQYSA-N; synonyms 3-dehydro-alpha-D-glucopyranosyl-(1->6)-D-fructofuranose; 6-O-3-dehydro-alpha-D-glucopyranosyl-D-fructofuranose; MetaCyc 3-Ketopalatinose; reaction: Palatinose + Acceptor <=> Donor-H2 + 3'-ketopalatinose (rxn58699)
a mannobiose (cpd44901): MetaCyc Mannobiose
3'-ketoleucrose (cpd44902): formula C12H20O11, charge 0, mass 340.283; SMILES O=C1[C@@H](O)[C@@H](O[C@@H]2COC(O)(CO)[C@@H](O)[C@@H]2O)O[C@H](CO)[C@H]1O; InChIKey NSMYGWXJKSFLGW-GUQQXNEOSA-N; synonyms 3-dehydro-alpha-D-Glcp-(1->5)-D-Frup; 3-dehydro-alpha-D-glucopyranosyl-(1->5)-D-fructopyranose; MetaCyc 3-Keto-leucrose; reaction: Acceptor + leucrose <=> Donor-H2 + 3'-ketoleucrose (rxn57005)
leucrose (cpd44903): formula C12H22O11, charge 0, mass 342.299; SMILES OC[C@H]1O[C@H](O[C@@H]2COC(O)(CO)[C@@H](O)[C@@H]2O)[C@H](O)[C@@H](O)[C@@H]1O; InChIKey JPFGFRMPGVDDGE-PUVWEJBASA-N; synonyms a-D-Glcp-(1->5)-D-Frup; alpha-D-glucopyranosyl-(1->5)-D-fructopyranose; MetaCyc CPD-25264; reaction: Acceptor + leucrose <=> Donor-H2 + 3'-ketoleucrose (rxn57005)
a sugar dianhydride (cpd44904): MetaCyc Sugar-Dianhydrides
a peptidoglycan internal segment with (L-alanyl-gamma-D-glutamyl-meso-2,6-diaminopimeloyl-D-alanyl-D-alanine) pentapeptide (cpd44906): formula C40H62N8O22R2, charge -2; SMILES *O[C@@H]1O[C@H](CO)[C@@H](O[C@@H]2O[C@H](CO)[C@@H](O*)[C@H](O)[C@H]2NC(C)=O)[C@H](O[C@H](C)C(=O)N[C@@H](C)C(=O)N[C@H](CCC(=O)N[C@@H](CCC[C@@H]([NH3+])C(=O)[O-])C(=O)N[C@H](C)C(=O)N[C@H](C)C(=O)[O-])C(=O)[O-])[C@H]1NC(C)=O; MetaCyc Peptidoglyan-DAP-5peptide-segment
callose (cpd44907): formula C18H30O16R2, charge 0; SMILES *O[C@@H]1O[C@H](CO)[C@@H](O)[C@H](O[C@@H]2O[C@H](CO)[C@@H](O)[C@H](O[C@@H]3O[C@H](CO)[C@@H](O)[C@H](O*)[C@H]3O)[C@H]2O)[C@H]1O; MetaCyc Callose
chrysolaminarin (cpd44908): formula C18H30O16R2, charge 0; SMILES *O[C@@H]1O[C@H](CO)[C@@H](O)[C@H](O[C@@H]2O[C@H](CO)[C@@H](O)[C@H](O[C@@H]3O[C@H](CO)[C@@H](O)[C@H](O*)[C@H]3O)[C@H]2O)[C@H]1O; synonyms leucosin; MetaCyc Chrysolaminarin
a peptidoglycan internal segment with (L-alanyl-gamma-D-glutamyl-meso-2,6-diaminopimeloyl-D-glycine) tetrapeptide (cpd44909): formula C36H55N7O21R2, charge -2; SMILES *O[C@@H]1O[C@H](CO)[C@@H](O[C@@H]2O[C@H](CO)[C@@H](O*)[C@H](O)[C@H]2NC(C)=O)[C@H](O[C@H](C)C(=O)N[C@@H](C)C(=O)N[C@H](CCC(=O)N[C@@H](CCC[C@@H]([NH3+])C(=O)[O-])C(=O)NCC(=O)[O-])C(=O)[O-])[C@H]1NC(C)=O; MetaCyc CPD-24805; reaction: H2O + a peptidoglycan internal segment with (L-alanyl-gamma-D-glutamyl-meso-2,6-diaminopimeloyl-D-glycine) tetrapeptide <=> Glycine + a peptidoglycan internal segment with (L-alanyl-gamma-D-glutamyl-meso-2,6-diaminopimelate) tripeptide (rxn57521)
a branched malto-oligosaccharide (cpd44911): MetaCyc Branched-Malto-Oligosaccharides; reaction: a branched malto-oligosaccharide <=> a branched isomalto/malto-polysaccharide (rxn59184)
a peptidoglycan internal segment with pentapeptide (L. lactis) (cpd44913): formula C43H71N11O21R2, charge 0; SMILES *O[C@@H]1O[C@H](CO)[C@@H](O[C@@H]2O[C@H](CO)[C@@H](O*)[C@H](O)[C@H]2NC(C)=O)[C@H](O[C@H](C)C(=O)N[C@@H](C)C(=O)N[C@H](CCC(=O)N[C@@H](CCCCNC(=O)C[C@@H]([NH3+])C(N)=O)C(=O)N[C@H](C)C(=O)N[C@H](C)C(=O)[O-])C(N)=O)[C@H]1NC(C)=O; MetaCyc CPD-24824
a phthiodiolenone B (cpd44914): formula C26H49O3R, charge 0; SMILES *CCCCCCCCCCCCCCCC(O)CC(O)CCC/C=C(\C)C(C)=O; MetaCyc Phthiodiolenone-B
a peptidoglycan internal segment (S. aureus) (cpd44915): formula C98H160N28O47R2, charge 0; SMILES *O[C@@H]1O[C@H](CO)[C@@H](O[C@@H]2O[C@H](CO)[C@@H](O[C@@H]3O[C@H](CO)[C@@H](O[C@@H]4O[C@H](CO)[C@@H](O*)[C@H](O)[C@H]4NC(C)=O)[C@H](O[C@H](C)C(=O)N[C@@H](C)C(=O)N[C@H](CCC(=O)N[C@@H](CCCCNC(=O)CNC(=O)CNC(=O)CNC(=O)CNC(=O)C[NH3+])C(=O)N[C@H](C)C(=O)N[C@H](C)C(=O)[O-])C(N)=O)[C@H]3NC(C)=O)[C@H](O)[C@H]2NC(C)=O)[C@H](O[C@H](C)C(=O)N[C@@H](C)C(=O)N[C@H](CCC(=O)N[C@@H](CCCCNC(=O)CNC(=O)CNC(=O)CNC(=O)CNC(=O)C[NH3+])C(=O)N[C@H](C)C(=O)N[C@H](C)C(=O)[O-])C(N)=O)[C@H]1NC(C)=O; MetaCyc CPD-24791; reaction: a peptidoglycan internal segment (S. aureus) + a nascent peptidoglycan (S. aureus) <=> D-Alanine + N-acetylglucosamine--N-acetylmuramoyl-(tetrapeptide) diphospho-undecaprenol dimer with D,D cross-link (S. aureus) (rxn59666)
a wall teichoic acid (cpd44917): MetaCyc Wall-Teichoic-Acids
a lipoteichoic acid (cpd44918): MetaCyc Lipoteichoic-Acids
a galactotetraose (cpd44919): MetaCyc Galctotetrose
a 4-deoxy-alpha-L-erythro-hex-4-enopyranuronate-uronate disccharide (cpd44920): formula C12H14O12, charge -2, mass 350.235; SMILES O=C([O-])C1=C[C@H](O)[C@H](O)[C@H](O[C@@H]2C(C(=O)[O-])O[C@@H](O)[C@@H](O)[C@H]2O)O1; InChIKey LLVVMXFNKAHVEZ-SJJWUPISSA-L; MetaCyc CPD-17707